Prostaglandins E
Mus musculus, Comparative Toxicogenomics Database, MeSH D011458

Prostaglandins E results in decreased activity of protein:
- Odc1 (PMID 6284819)

Interactions in context:
- 4-(3-Butoxy-4-methoxybenzyl)-2-imidazolidinone promotes the reaction [Prostaglandins E results in decreased activity of ODC1 protein] (PMID 6284819)
